4alpha-formyl-5alpha-cholesta-8-en-3beta-ol (cpd25364) in ModelSEED biochemistry

formula C28H46O2, charge 0, mass 414.0; SMILES CC(C)CCC[C@@H](C)[C@H]1CC[C@H]2C3=C(CC[C@]12C)[C@@]1(C)CC[C@H](O)[C@@H](C=O)[C@@H]1CC3; InChIKey MHYWFGFPMGLYBL-NUESBDPTSA-N

Synonyms: (3beta,4alpha,5alpha)-3-hydroxycholest-8-ene-4-carbaldehyde; 3beta-hydroxy-5alpha-cholest-8-ene-4alpha-carbaldehyde; 4alpha-formyl-5alpha-cholest-8-en-3beta-ol

MetaCyc CPD-8618; ChEBI 87054

Formed in:
- O2 + H+ + 4alpha-hydroxymethyl-5alpha-cholesta-8-en-3beta-ol + NADH-P-OR-NOP <=> 2 H2O + 4alpha-formyl-5alpha-cholesta-8-en-3beta-ol + NAD-P-OR-NOP (rxn26859, EC 1.14.13.72)
- NADH + O2 + 4alpha-hydroxymethyl-5alpha-cholesta-8-en-3beta-ol <=> NAD + 4alpha-formyl-5alpha-cholesta-8-en-3beta-ol (rxn31025)
- NADPH + O2 + 4alpha-hydroxymethyl-5alpha-cholesta-8-en-3beta-ol <=> NADP + 4alpha-formyl-5alpha-cholesta-8-en-3beta-ol (rxn31026)
- NADPH + O2 + H+ + 4alpha-hydroxymethyl-5alpha-cholesta-8-en-3beta-ol => 2 H2O + NADP + 4alpha-formyl-5alpha-cholesta-8-en-3beta-ol (rxn37487, EC 1.14.13.72)
- NADH + O2 + H+ + 4alpha-hydroxymethyl-5alpha-cholesta-8-en-3beta-ol => 2 H2O + NAD + 4alpha-formyl-5alpha-cholesta-8-en-3beta-ol (rxn37488, EC 1.14.13.72)
- O2 + 2 H+ + 4alpha-hydroxymethyl-5alpha-cholesta-8-en-3beta-ol + 2 FERROCYTOCHROME-B5 <=> 2 H2O + 4alpha-formyl-5alpha-cholesta-8-en-3beta-ol + 2 FERRICYTOCHROME-B5 (rxn45049)
- O2 + 2 H+ + 4alpha-hydroxymethyl-5alpha-cholesta-8-en-3beta-ol + 2 Fe(II)-[cytochrome b5] <=> 2 H2O + 4alpha-formyl-5alpha-cholesta-8-en-3beta-ol + 2 Fe(III)-[cytochrome b5] (rxn52357)
Consumed in:
- O2 + 4alpha-formyl-5alpha-cholesta-8-en-3beta-ol + NADH-P-OR-NOP <=> H2O + 4alpha-carboxy-5alpha-cholesta-8-en-3beta-ol + NAD-P-OR-NOP (rxn26868, EC 1.14.13.72)
- NADH + O2 + 4alpha-formyl-5alpha-cholesta-8-en-3beta-ol => H2O + NAD + 4alpha-carboxy-5alpha-cholesta-8-en-3beta-ol (rxn31027, EC 1.14.13.72)
- NADPH + O2 + 4alpha-formyl-5alpha-cholesta-8-en-3beta-ol => H2O + NADP + 4alpha-carboxy-5alpha-cholesta-8-en-3beta-ol (rxn31028, EC 1.14.13.72)
- O2 + H+ + 4alpha-formyl-5alpha-cholesta-8-en-3beta-ol + 2 FERROCYTOCHROME-B5 <=> H2O + 4alpha-carboxy-5alpha-cholesta-8-en-3beta-ol + 2 FERRICYTOCHROME-B5 (rxn47822)
- O2 + H+ + 4alpha-formyl-5alpha-cholesta-8-en-3beta-ol + 2 Fe(II)-[cytochrome b5] <=> H2O + 4alpha-carboxy-5alpha-cholesta-8-en-3beta-ol + 2 Fe(III)-[cytochrome b5] (rxn52358)